MNXR99837: G1m6masnB1 endoplasmic reticulum to Golgi transport

Reaction: Glucosyl-(alpha-D-mannosyl)6-beta-D-mannosyl-diacetylchitobiosyl-L-asparagine (protein) (MNXM7383) [side 1] = Glucosyl-(alpha-D-mannosyl)6-beta-D-mannosyl-diacetylchitobiosyl-L-asparagine (protein) (MNXM7383) [side 2]
Mass and charge balanced. Transport between compartments.
Compounds:
- Glucosyl-(alpha-D-mannosyl)6-beta-D-mannosyl-diacetylchitobiosyl-L-asparagine (protein) (MNXM7383; biggM:g1m6masnB1)

The same reaction in each source database:
- BiGG G1M6MASNB1terg (G1m6masnB1 endoplasmic reticulum to Golgi transport): Glucosyl-(alpha-D-mannosyl)6-beta-D-mannosyl-diacetylchitobiosyl-L-asparagine (protein) [Golgi] = Glucosyl-(alpha-D-mannosyl)6-beta-D-mannosyl-diacetylchitobiosyl-L-asparagine (protein) [endoplasmic reticulum]
